# long-chain acyl-CoA omega-monooxygenase
KEGG ortholog K20544
Symbol: CYP86A22
EC: 1.14.14.129

Functional classification
KEGG Orthology (KO) > Brite Hierarchies > Protein families: metabolism > Cytochrome P450
Enzymes > 1. Oxidoreductases > 1.14  Acting on paired donors, with incorporation or reduction of molecular oxygen > 1.14.14  With reduced flavin or flavoprotein as one donor, and incorporation of one atom of oxygen into the other donor > 1.14.14.129  long-chain acyl-CoA omega-monooxygenase
Cytochrome P450 > Cytochrome P450, plant type > CYP86 family

References
Han J et al. The cytochrome P450 CYP86A22 is a fatty acyl-CoA omega-hydroxylase essential for Estolide synthesis in the stigma of Petunia hybrida. J Biol Chem 285:3986-96 (2010) doi:10.1074/jbc.M109.050765
